Reaction: Glyceric acid 1,3-biphosphate + nicotinamide hypoxanthine dinucleotide = D-glyceraldehyde 3-phosphate + H(+) + Nicotinamide hypoxanthine dinucleotide + phosphate
Mass and charge balanced.
Compounds:
- Glyceric acid 1,3-biphosphate (MNXM1364465; chebi:89363), C3H8O10P2, charge 0, SMILES O=C(OP(=O)(O)O)C(O)COP(=O)(O)O
- nicotinamide hypoxanthine dinucleotide (MNXM507495; metacycM:CPD0-1117), C21H26N6O15P2, charge -2, SMILES NC(=O)C1=CN([C@@H]2O[C@H](COP(=O)([O-])OP(=O)([O-])OC[C@H]3O[C@@H](N4C=NC5=C4N=CNC5=O)[C@H](O)[C@@H]3O)[C@@H](O)[C@H]2O)C=CC1
- D-glyceraldehyde 3-phosphate (MNXM1372045; chebi:59776), C3H5O6P, charge -2, SMILES O=C[C@H](O)COP(=O)([O-])[O-]
- H(+) (MNXM1; mnx:PROTON), H, charge 1, SMILES [H+]
- Nicotinamide hypoxanthine dinucleotide (MNXM588097; keggC:C04423), C21H27N6O15P2, charge 1, SMILES NC(=O)C1=CC=C[N+]([C@@H]2O[C@H](COP(=O)(O)OP(=O)(O)OC[C@H]3O[C@@H](N4C=NC5=C4N=CNC5=O)[C@H](O)[C@@H]3O)[C@@H](O)[C@H]2O)=C1
- phosphate (MNXM9; chebi:43474), HO4P, charge -2, SMILES [H]OP(=O)([O-])[O-]

The same reaction in each source database:
- SABIO-RK: D-Glyceraldehyde 3-phosphate + Phosphate + Nicotinamide hypoxanthine dinucleotide = Glycerate 1,3-bisphosphate + H+ + Deamino-NADH

Names: glyceraldehyde-3-phosphate dehydrogenase (phosphorylating)
EC numbers: 1.2.1.12 (glyceraldehyde-3-phosphate dehydrogenase (phosphorylating))
Source identifiers: SABIO-RK 7049
MetaNetX MNXR144443
